G protein complex (Kalrn, Gnb1, Gng2)
Rattus norvegicus, CORUM

Functions: G-protein coupled receptor signaling pathway
Purification: coimmunoprecipitation
Reference: PMID 10518015

Subunits (3):
- Gnb1 (G protein subunit beta 1): Guanine nucleotide-binding protein G
- Kalrn (kalirin, RhoGEF kinase): Kalirin
- Gng2 (G protein subunit gamma 2): Guanine nucleotide-binding protein subunit gamma
